Reaction: Estradiol-17beta:NADP+ 17-oxidoreductase
KEGG reaction R02353

Equation
Estradiol-17beta + NADP+ <=> Estrone + NADPH + H+

Compounds
  NADPH (C00005, C21H30N7O17P3)
  NADP+ (C00006, C21H29N7O17P3)
  H+ (C00080, H)
  Estrone (C00468, C18H22O2)
  Estradiol-17beta (C00951, C18H24O2)

Substrate-product pairs
  NADPH / NADP+ (RC00001)
  Estrone / Estradiol-17beta (RC00127)

Pathways
  Steroid hormone biosynthesis (map00140)
  Metabolic pathways (map01100)

Enzymes
  3(or 17)beta-hydroxysteroid dehydrogenase (EC 1.1.1.51)
  17beta-estradiol 17-dehydrogenase (EC 1.1.1.62)

Orthologs
  17beta-estradiol 17-dehydrogenase (HSD17B1, K00044): human HSD17B1
  aldo-keto reductase family 1 member C3 (AKR1C3, K04119): human AKR1C8, AKR1C3
  17beta-estradiol 17-dehydrogenase / very-long-chain 3-oxoacyl-CoA reductase (HSD17B12, KAR, K10251): human HSD17B12; budding yeast IFA38; Arabidopsis KCR2, KCR1
  17beta-estradiol 17-dehydrogenase / 3alpha(17beta)-hydroxysteroid dehydrogenase (NAD+) (HSD17B2, K13368): human HSD17B2
  17beta-estradiol 17-dehydrogenase / all-trans-retinol dehydrogenase (NAD+) / 3alpha(17beta)-hydroxysteroid dehydrogenase (NAD+) (HSD17B6, K13369): human HSD17B6
  17beta-estradiol 17-dehydrogenase / 3alpha(17beta)-hydroxysteroid dehydrogenase (NAD+) / 3-oxoacyl-[acyl-carrier protein] reductase alpha subunit (HSD17B8, K13370): human HSD17B8
  17beta-estradiol 17-dehydrogenase / 3beta-hydroxysteroid 3-dehydrogenase (HSD17B7, K13373): human HSD17B7
  3(or 17)beta-hydroxysteroid dehydrogenase (K05296)

Comment
  NAD+ (see R02352)

Cross-references
  RHEA: 24619
